HCMV Infection

Organism: Homo sapiens
Source: Reactome R-HSA-9609646; GO: viral life cycle (GO:0019058)

Herpesviruses have a unique four-layered structure: a core containing the large, double-stranded DNA genome is enclosed by an icosapentahedral capsid which is composed of capsomers. The capsid is surrounded by an amorphous protein coat called the tegument. It is encased in a glycoprotein-bearing lipid bilayer envelope.
Herpesviruses are divided into three groups: alpha-herpesviruses, beta-herpesviruses, and gamma-herpesviruses. The beta herpesviruses have a restricted host range. Their reproductive life cycle is long (days), with infection progressing slowly in cell culture systems. These viruses cause their host cells to enlarge, as exemplified by a human cytomegalovirus (HCMV) infection. These viruses can establish latent infection in secretory glands, cells of the reticuloendothelial system, and the kidneys.
Human Cytomegalovirus, or HCMV, is a common virus that infects people of all ages. In the United States, nearly one in three children are already infected with HCMV by age 5 years. Over half of adults by age 40 have been infected with HCMV. Once HCMV is in a person’s body, it stays there for life and can reactivate.
Cytomegalovirus causes three clinical syndromes:
(1) Congenital cytomegalovirus infection (when symptomatic) causes hepatosplenomegaly, retinitis, rash, and central nervous system involvement.
(2) In about 10 per cent of older children and adults, primary cytomegalovirus infection causes a mononucleosis syndrome with fever, malaise, atypical lymphocytosis, and pharyngitis.
(3) Immunocompromised hosts (transplant recipients and human immunodeficiency virus [HIV]-infected individuals) may develop life-threatening disseminated disease involving the lungs, gastrointestinal tract, liver, retina, and central nervous system.
Experimentally HCMV can be propagated in multiple cell lines. When propagated in human fibroblasts, HCMV clinical isolates acquire mutations in a manner that suggests a process of adaptation. Two strains of HCMV AD169 (grown from cultures of adenoid tissue taken from a 7-year-old girl) and Towne (developed as an attenuated vaccine by passaging 125 times in vitro) were initially used as the primary clinical strains. As only 26 % of HCMV canonical genes (45/171) are essential for viral replication in vitro it became important that a model strain be developed.
The Merlin BAC was derived for this use. Produced using a bacterial artificial chromosome (BAC) cloning system (to avoid adaptation/degradation of the genome with each passage) the Merlin strain contains a complete HCMV genome that is thought to accurately to represent the original clinical agent from which it was derived. It is also a reproducible source of clonal virus (via transfection) and is capable of reconstituting phenotypically wild-type virus.
The lifecycle represented here uses the Merlin strain where possible.Infectious Human Cytomegalovirus (HCMV) particles enter the cell through interaction with cellular receptors. Once in the cytoplasm capsid and tegument proteins are delivered to the cytosol. The capsid travels to the nucleus, where the genome is delivered and circularized. Tegument proteins regulate host cell responses and initiate the expression of viral I immediate early genes. This is followed by delayed early genes, which initiate viral genome replication, then late genes. Late gene expression initiates capsid assembly in the nucleus, followed by nuclear egress to the cytosol. Capsids associate with tegument proteins in the cytosol and are trafficked to the viral assembly complex that contains components from the endoplasmic reticulum, Golgi apparatus, and endosomal machinery. The capsids acquire additional tegument proteins and a viral envelope by budding into intracellular vesicles. These vesicles fuse with the plasma membrane to release enveloped infectious particles along with non-infectious dense bodies.
References, PMID: 21483467, 25327590, 25894764

Part of: Viral Infection Pathways
Contains the pathways:
- HCMV Late Events
- HCMV Early Events

Members (sub-pathways included) (109): AAAS, CBX1, CEBPD, CHMP1A, CHMP2A, CHMP2B, CHMP3, CHMP4A, CHMP4B, CHMP4C, CHMP6, CHMP7, CREB1, DAXX, DYNC1H1, DYNC1I1, DYNC1I2, DYNC1LI1, DYNC1LI2, DYNLL1, DYNLL2, EED, EGFR, ELK1, EZH2, GPS2, H2AC1, H2AC11, H2AC12, H2AC14, H2AC18, H2AC20, H2AC21, H2AC25, H2AC4, H2AC6, H2AC7, H2BC1, H2BC11, H2BC12, H2BC13, H2BC14, H2BC15, H2BC17, H2BC18, H2BC21, H2BC26, H2BC3, H2BC4, H2BC5, H2BC9, H3C1, H3C15, H4C1, HDAC3, HNRNPK, ITGB1, MVB12A, MVB12B, NCOR1, NCOR2, NDC1, NFKB1, NUP107, NUP133, NUP153, NUP155, NUP160, NUP188, NUP205, NUP210, NUP214, NUP35, NUP37, NUP42, NUP43, NUP50, NUP54, NUP58, NUP62, NUP85, NUP88, NUP93, NUP98, PML, POM121, POM121C, RAE1, RANBP2, RBBP4, RBBP7, SEC13, SEH1L, SNF8, SUZ12, TBL1X, TBL1XR1, TPR, TRIM28, TSG101, UBAP1, VPS25, VPS28, VPS36, VPS37A, VPS37B, VPS37C, VPS37D, VPS4A
Human herpesvirus 5 strain Merlin genes: CVC1, CVC2, DBP, DUT, HELI, IRS1, MCP, NEC1, NEC2, RIR1, RL1, RL10, RL11, RL8A, RL9A, SCP, TRM1, TRM2, TRM3, TRS1, TRX1, TRX2, UL102, UL103, UL104, UL11, UL111A, UL112/UL113, UL114, UL117, UL119/UL118, UL120, UL121, UL122, UL123, UL124, UL13, UL130, UL131A, UL132, UL133, UL138, UL14, UL144, UL146, UL147, UL147A, UL148, UL15A, UL16, UL17, UL18, UL2, UL21A, UL22A, UL23, UL24, UL25, UL26, UL27, UL29, UL31, UL32, UL34, UL35, UL36, UL37, UL38, UL4, UL41A, UL43, UL44, UL47, UL48, UL5, UL52, UL54, UL69, UL7, UL70, UL71, UL74, UL76, UL78, UL79, UL80, UL82, UL83, UL84, UL87, UL88, UL9, UL91, UL92, UL94, UL95, UL96, UL97, UL98, UL99, US10, US11, US12, US13, US14, US16, US17, US18, US19, US2, US20, US22, US23, US24, US26, US27, US28, US3, US30, US32, US33A, US34, US34A, US8, US9, gB, gH, gL, gM, gN
Human betaherpesvirus 5 genes: AY446894, RNA4.9